Regulon: YwzG regulon
Organism: Streptococcus pyogenes M1 GAS
Source: RegPrecise 3
Regulator type: Transcription factor
Regulation mode: repressor
Size: 3 genes in 1 operons
Method: comparative genomics reconstruction; positions are relative to the first gene's start codon
Biological process: Transport
Regulator family: PadR
Regulator locus tag: SPy2172
Regulog: YwzG - Streptococcaceae

Regulated operons:
- ywzG-lp_3217-lp_3218. Site: TATATAAAATTTTTATATA at -34 (score 7.1). Genes: ywzG (SPy2172): Predicted transcriptional regulator, PadR family; lp_3217 (SPy2173): Predicted integral membrane protein; lp_3218 (SPy2174): Conserved hypothetical protein.
